# Dixanthogen (INN)
KEGG drug D07366

## Properties
  Formula: C6H10O2S4
  Exact mass: 241.9564
  Mol weight: 242.41

## Efficacy
  Ectoparasiticide

## Classification
  Anatomical Therapeutic Chemical (ATC) classification > P ANTIPARASITIC PRODUCTS, INSECTICIDES AND REPELLENTS > P03 ECTOPARASITICIDES, INCL. SCABICIDES, INSECTICIDES AND REPELLENTS > P03A ECTOPARASITICIDES, INCL. SCABICIDES > P03AA Sulfur containing products > P03AA01 Dixanthogen

## Comment
  Sulfur containing product
  Same as: C19120
  ATC code: P03AA01

## Cross-references
  CAS: 502-55-6
  PubChem: 51091703
  LigandBox: D07366
  NIKKAJI: J86.098K
